Organism: Rattus norvegicus
Source: PhosphoSitePlus regulatory sites

Modified sites with a known effect (1):
- S692 phosphorylation: KKKFRTPsFLKKNKK | function: intracellular localization | PMID 9607561

Protein: Add3 (adducin 3)
Protein type: Cytoskeletal; Motility/polarity/chemotaxis
UniProt: Q62847
